S-8-methylthiooctylhydroximoyl-L-cysteine (cpd26634) in ModelSEED biochemistry

formula C12H24N2O3S2, charge 0, mass 308.0; SMILES CSCCCCCCC/C(=N/O)SC[C@H]([NH3+])C(=O)[O-]; InChIKey WRJULZYRRYOGJO-SFEFGNTJSA-N

Synonyms: (E)-1-(L-cystein-S-yl)-N-hydroxy-omega-(methylsulfanyl)octan-1-imine; (Z)-1-(L-cystein-S-yl)-N-hydroxy-omega-(methylsulfanyl)octan-1-imine

MetaCyc CPDQT-409

Formed in:
- NADPH + O2 + H+ + L-Cysteine + 8-Methylthiooctanaldoxime => 2 H2O + NADP + S-8-methylthiooctylhydroximoyl-L-cysteine (rxn27039)
- H2O + 8-methylthiooctylhydroximoyl-cysteinylglycine <=> Glycine + S-8-methylthiooctylhydroximoyl-L-cysteine (rxn47990)
Consumed in:
- H2O + S-8-methylthiooctylhydroximoyl-L-cysteine => NH3 + Pyruvate + H+ + 8-methylthiooctylhydroximate (rxn27044, EC 4.4.1.-)